Curated chemical-gene interactions, Comparative Toxicogenomics Database
Organism: Rattus norvegicus

The compound results in increased expression of protein:
- Hmox1, Nfe2l2, Nqo1, Sqstm1 (PMID 31726083)
- Ccnb1, Ccne1, E2f1 (PMID 25534134)
- Bcl2 (PMID 19371624)

The compound analog results in increased expression of protein:
- Ccnb1, Ccnd1, E2f1 (PMID 25534134)
- Bcl2, Fas (PMID 19371624)
- Bax (PMID 27412756)

The compound affects the localization of protein:
- Aifm1, Endog (PMID 19371624)
- Cdkn1a, Pcna (PMID 25534134)
- Ctsd (PMID 22669516)

The compound analog results in increased activity of protein:
- Casp3, Casp8, Casp9 (PMID 19371624)
- Ctsb, Ctsd (PMID 22669516)

The compound results in decreased expression of protein:
- Atp5f1a, Keap1, Mfn2 (PMID 31726083)
- Sod2 (PMID 27412756)

The compound analog affects the localization of protein:
- Cdkn1a, Pcna (PMID 25534134)
- Ctsb, Ctsd (PMID 22669516)

The compound analog results in increased phosphorylation of protein:
- Akt1, Mapk1, Mapk3 (PMID 25534134)

The compound results in increased activity of protein:
- Casp3, Casp9 (PMID 19371624)
- Ctsd (PMID 22669516)

The compound results in increased phosphorylation of protein:
- Mapk1, Mapk3 (PMID 25534134)
- Tp53 (PMID 27412756)

The compound analog results in increased cleavage of protein:
- Bid (PMID 22669516)
- Parp1 (PMID 19371624)

The compound affects the cleavage of protein:
- Bid (PMID 22669516)

The compound affects the expression of protein:
- Ccnd1 (PMID 25534134)

The compound analog results in increased localization of protein:
- Endog (PMID 19371624)

The compound results in increased cleavage of protein:
- Parp1 (PMID 19371624)

The compound analog results in decreased expression of protein:
- Sod2 (PMID 27412756)

Interactions in context:
- EGF protein affects the reaction [the compound analog results in increased phosphorylation of AKT1 protein] (PMID 25534134)
- 2-tert-butylhydroquinone inhibits the reaction [the compound results in decreased expression of ATP5F1A protein] (PMID 31726083)
- the compound analog promotes the reaction [BAX protein binds to BAX protein] (PMID 19371624)
- the compound promotes the reaction [BAX protein binds to BAX protein] (PMID 19371624)
- pepstatin inhibits the reaction [the compound analog results in increased cleavage of BID protein] (PMID 22669516)
- acetyl-aspartyl-glutamyl-valyl-aspartic acid p-nitroanilide inhibits the reaction [the compound analog results in increased activity of CASP3 protein] (PMID 19371624)
- acetyl-aspartyl-glutamyl-valyl-aspartic acid p-nitroanilide inhibits the reaction [the compound results in increased activity of CASP3 protein] (PMID 19371624)
- pepstatin affects the reaction [the compound results in increased activity of CASP3 protein] (PMID 22669516)
- pepstatin inhibits the reaction [the compound analog results in increased activity of CASP3 protein] (PMID 22669516)
- EGF protein affects the reaction [the compound results in increased expression of CCNB1 protein] (PMID 25534134)
- EGF protein affects the reaction [the compound affects the expression of CCND1 protein] (PMID 25534134)
- [EGF protein co-treated with the compound analog] results in increased expression of CCND1 protein (PMID 25534134)
- EGF protein promotes the reaction [the compound analog results in increased expression of CCND1 protein] (PMID 25534134)
- EGF protein promotes the reaction [the compound results in increased expression of CCNE1 protein] (PMID 25534134)
- EGF protein affects the reaction [the compound analog affects the localization of CDKN1A protein] (PMID 25534134)
- EGF protein promotes the reaction [the compound affects the localization of CDKN1A protein] (PMID 25534134)
- EGF protein affects the reaction [the compound analog results in increased expression of E2F1 protein] (PMID 25534134)
- EGF protein promotes the reaction [the compound results in increased expression of E2F1 protein] (PMID 25534134)
- EGF protein affects the reaction [the compound analog affects the localization of PCNA protein] (PMID 25534134)
- EGF protein promotes the reaction [the compound analog results in increased phosphorylation of MAPK1 protein] (PMID 25534134)
- EGF protein promotes the reaction [the compound analog results in increased phosphorylation of MAPK3 protein] (PMID 25534134)
- EGF protein promotes the reaction [the compound results in increased phosphorylation of MAPK1 protein] (PMID 25534134)
- EGF protein promotes the reaction [the compound results in increased phosphorylation of MAPK3 protein] (PMID 25534134)
- the compound affects the reaction [EGF protein results in increased phosphorylation of EGFR protein] (PMID 25534134)
- the compound analog affects the reaction [EGF protein results in increased phosphorylation of EGFR protein] (PMID 25534134)
- 2-tert-butylhydroquinone promotes the reaction [the compound results in increased expression of HMOX1 protein] (PMID 31726083)
- 2-tert-butylhydroquinone promotes the reaction [the compound results in decreased expression of KEAP1 protein] (PMID 31726083)
- 2-tert-butylhydroquinone inhibits the reaction [the compound results in decreased expression of MFN2 protein] (PMID 31726083)
- [the compound co-treated with 2-tert-butylhydroquinone] results in increased expression of NFE2L2 protein (PMID 31726083)
- [the compound co-treated with 2-tert-butylhydroquinone] results in increased expression of NQO1 protein (PMID 31726083)
- [the compound co-treated with 2-tert-butylhydroquinone] results in increased expression of SQSTM1 protein (PMID 31726083)
- the compound analog results in decreased expression of and results in increased phosphorylation of TP53 protein (PMID 27412756)

Effects on cell and tissue processes:
- 2-(2-amino-3-methoxyphenyl)-4H-1-benzopyran-4-one inhibits the reaction [the compound results in increased apoptotic nuclear changes], in PC12 Cells (PMID 27412756)
- pifithrin inhibits the reaction [the compound results in increased apoptotic nuclear changes], in PC12 Cells (PMID 27412756)
- pyrazolanthrone inhibits the reaction [the compound results in increased apoptotic nuclear changes], in PC12 Cells (PMID 27412756)
- SB 203580 inhibits the reaction [the compound analog results in increased apoptotic nuclear changes], in PC12 Cells (PMID 27412756)
- SB 203580 inhibits the reaction [the compound results in increased apoptotic nuclear changes], in PC12 Cells (PMID 27412756)
- the compound analog results in increased apoptotic nuclear changes, in PC12 Cells (PMID 27412756)
- the compound results in increased apoptotic nuclear changes, in PC12 Cells (PMID 27412756)
- the compound results in increased apoptotic process, in Embryo, Mammalian, Hippocampus, Neurons, Cells, Cultured (PMID 31726083)
- 2-tert-butylhydroquinone inhibits the reaction [the compound results in decreased cellular metabolic process], in Embryo, Mammalian, Hippocampus, Neurons, Cells, Cultured (PMID 31726083)
- the compound results in decreased cellular metabolic process, in Embryo, Mammalian, Hippocampus, Neurons, Cells, Cultured (PMID 31726083)
- 2-tert-butylhydroquinone inhibits the reaction [the compound results in decreased mitochondrion organization], in Embryo, Mammalian, Hippocampus, Neurons, Cells, Cultured, Mitochondria (PMID 31726083)
- the compound results in decreased mitochondrion organization, in Embryo, Mammalian, Hippocampus, Neurons, Cells, Cultured, Mitochondria (PMID 31726083)
- pifithrin inhibits the reaction [the compound analog results in increased positive regulation of cellular senescence], in PC12 Cells (PMID 27412756)
- the compound analog results in increased positive regulation of cellular senescence, in PC12 Cells (PMID 27412756)
- the compound results in increased positive regulation of ERK1 and ERK2 cascade, in PC12 Cells (PMID 27412756)
- the compound results in increased positive regulation of intrinsic apoptotic signaling pathway, in PC12 Cells (PMID 27412756)
- the compound results in increased positive regulation of JNK cascade, in PC12 Cells (PMID 27412756)
- the compound analog results in decreased positive regulation of mitochondrial membrane potential, in PC12 Cells (PMID 27412756)
- the compound results in decreased positive regulation of mitochondrial membrane potential, in PC12 Cells (PMID 27412756)
- the compound analog results in increased positive regulation of nitric oxide biosynthetic process, in PC12 Cells (PMID 27412756)
- the compound analog results in increased positive regulation of p38MAPK cascade, in PC12 Cells (PMID 27412756)
- the compound results in increased positive regulation of p38MAPK cascade, in PC12 Cells (PMID 27412756)
- the compound analog results in increased positive regulation of reactive oxygen species biosynthetic process, in PC12 Cells (PMID 27412756)
- the compound results in increased positive regulation of reactive oxygen species biosynthetic process, in PC12 Cells (PMID 27412756)
- EGF protein affects the reaction [the compound analog affects protein export from nucleus], in PC12 Cells (PMID 25534134)
- EGF protein affects the reaction [[the compound analog affects protein export from nucleus] which affects the localization of CDKN1A protein], in PC12 Cells (PMID 25534134)
- EGF protein promotes the reaction [the compound results in increased protein export from nucleus], in PC12 Cells (PMID 25534134)
- EGF protein promotes the reaction [[the compound results in increased protein export from nucleus] which affects the localization of CDKN1A protein], in PC12 Cells (PMID 25534134)
- the compound analog affects protein export from nucleus, in PC12 Cells (PMID 25534134)
- [the compound analog affects protein export from nucleus] which affects the localization of CDKN1A protein, in PC12 Cells (PMID 25534134)
- the compound results in increased protein export from nucleus, in PC12 Cells (PMID 25534134)
- [the compound results in increased protein export from nucleus] which affects the localization of CDKN1A protein, in PC12 Cells (PMID 25534134)
- EGF protein affects the reaction [[the compound results in increased protein import into nucleus] which affects the localization of PCNA protein], in PC12 Cells (PMID 25534134)
- EGF protein inhibits the reaction [[the compound analog results in increased protein import into nucleus] which affects the localization of PCNA protein], in PC12 Cells (PMID 25534134)
- EGF protein inhibits the reaction [the compound results in increased protein import into nucleus], in PC12 Cells (PMID 25534134)
- the compound analog results in increased protein import into nucleus, in PC12 Cells (PMID 25534134)
- [the compound analog results in increased protein import into nucleus] which affects the localization of PCNA protein, in PC12 Cells (PMID 25534134)
- the compound results in increased protein import into nucleus, in PC12 Cells (PMID 25534134)
- [the compound results in increased protein import into nucleus] which affects the localization of PCNA protein, in PC12 Cells (PMID 25534134)
- 2-tert-butylhydroquinone inhibits the reaction [[the compound results in increased reactive oxygen species biosynthetic process] which results in increased abundance of Reactive Oxygen Species], in Embryo, Mammalian, Hippocampus, Neurons, Cells, Cultured (PMID 31726083)
- the compound results in increased reactive oxygen species biosynthetic process, in Embryo, Mammalian, Hippocampus, Neurons, Cells, Cultured (PMID 31726083)
- [the compound results in increased reactive oxygen species biosynthetic process] which results in increased abundance of Reactive Oxygen Species, in Embryo, Mammalian, Hippocampus, Neurons, Cells, Cultured (PMID 31726083)
- EGF protein affects the reaction [the compound affects regulation of cell cycle], in PC12 Cells (PMID 25534134)
- EGF protein affects the reaction [the compound analog affects regulation of cell cycle], in PC12 Cells (PMID 25534134)
- the compound affects regulation of cell cycle, in PC12 Cells (PMID 25534134)
- the compound analog affects regulation of cell cycle, in PC12 Cells (PMID 25534134)

Compound: thallium nitrate (MeSH C042172)
